# C1-unit interconversion, prokaryotes
KEGG module M00140
Class: Pathway modules > Metabolism of cofactors and vitamins > Cofactor and vitamin metabolism

Reaction steps:
(1) Tetrahydrofolate => 5,10-Methylenetetrahydrofolate. 5,10-Methylenetetrahydrofolate + Glycine + H2O <=> Tetrahydrofolate + L-Serine (R00945, EC 2.1.2.1); catalysed by glycine hydroxymethyltransferase (glyA, SHMT, K00600). Genes: human SHMT1, SHMT2; budding yeast SHM1, SHM2; Arabidopsis SHM6, SHM7, EDA36, SHM4, SHM3, SHM1, SHM2; E. coli glyA.
(2) 5,10-Methylenetetrahydrofolate => 5,10-Methenyltetrahydrofolate. 5,10-Methylenetetrahydrofolate + NADP+ <=> 5,10-Methenyltetrahydrofolate + NADPH (R01220, EC 1.5.1.5); catalysed by methylenetetrahydrofolate/methylenetetrahydromethanopterin dehydrogenase (NADP+) (mtdA, K00300), methylenetetrahydrofolate dehydrogenase (NADP+) / methenyltetrahydrofolate cyclohydrolase (folD, K01491). Genes: Arabidopsis AT2G38660, AT3G12290, AT4G00600, EMB3127; E. coli folD.
(3) 5,10-Methenyltetrahydrofolate => 10-Formyltetrahydrofolate. 5,10-Methenyltetrahydrofolate + H2O <=> 10-Formyltetrahydrofolate + H+ (R01655, EC 3.5.4.9); catalysed by methylenetetrahydrofolate dehydrogenase (NADP+) / methenyltetrahydrofolate cyclohydrolase (folD, K01491), methenyltetrahydrofolate cyclohydrolase (fchA, K01500). Genes: Arabidopsis AT2G38660, AT3G12290, AT4G00600, EMB3127; E. coli folD.
(4) 10-Formyltetrahydrofolate => Tetrahydrofolate. Tetrahydrofolate + Formate + ATP <=> ADP + Orthophosphate + 10-Formyltetrahydrofolate (R00943, EC 6.3.4.3); catalysed by formate--tetrahydrofolate ligase (fhs, K01938). Genes: Arabidopsis THFS.

Required orthologs, block by block:
(1) glycine hydroxymethyltransferase (glyA, SHMT, K00600)
(2) methylenetetrahydrofolate dehydrogenase (NADP+) / methenyltetrahydrofolate cyclohydrolase (folD, K01491) or [methylenetetrahydrofolate/methylenetetrahydromethanopterin dehydrogenase (NADP+) (mtdA, K00300), then methenyltetrahydrofolate cyclohydrolase (fchA, K01500)]
(3) formate--tetrahydrofolate ligase (fhs, K01938)

Logical definition:
K00600 (K01491,(K00300 K01500)) K01938

Pathways:
One carbon pool by folate (map00670)
Metabolic pathways (map01100)
Biosynthesis of cofactors (map01240)
